Pathway figure: Spirulina Peptides Suppress UVB-Induced Skin Hyperpigmentation via Integrated Modulation of Melanogenesis and Inflammatory Pathways
Paper: Spirulina Peptides Suppress UVB-Induced Skin Hyperpigmentation via Integrated Modulation of Melanogenesis and Inflammatory Pathways. Qiying Zeng, et al. Antioxidants (Basel). 2026 Feb;15(2). PMC12937610, F8

Caption: SP inhibited UVB-induced melanogenesis in mice via downregulating cAMP/PKA/CREB cascade and activating PI3K/Akt/GSK-3β pathway
